# EPF1
Organism: Arabidopsis thaliana
Protein name: Protein EPIDERMAL PATTERNING FACTOR 1

Receptors in cell-cell communication lists:
- BASL (Protein BREAKING OF ASYMMETRY IN THE STOMATAL LINEAGE): listed by PlantPhoneDB; from STRING
- ERECTA (LRR receptor-like serine/threonine-protein kinase ERECTA): listed by PlantPhoneDB; from STRING; from BIOGRID; from literature
- ERL1 (LRR receptor-like serine/threonine-protein kinase ERL1): listed by PlantPhoneDB; from STRING; from BIOGRID; from literature
- ERL2 (LRR receptor-like serine/threonine-protein kinase ERL2): listed by PlantPhoneDB; from STRING; from literature
- PYR1 (Abscisic acid receptor PYR1): listed by PlantPhoneDB; from STRING
- TMM (Protein TOO MANY MOUTHS): listed by PlantPhoneDB; from STRING
- YDA (Mitogen-activated protein kinase kinase kinase YODA): listed by PlantPhoneDB; from STRING